MNXR184683: quinine 3-monooxygenase

Reaction: quinine + Reduced flavin + O2 = Flavin + H2O
Not balanced or not checked.
Compounds:
- quinine (MNXM2862; chebi:137041), C20H25N2O2, charge 1, SMILES C=C[C@H]1C[N@@H+]2CC[C@H]1C[C@H]2[C@H](O)C1=CC=NC2=C1C=C(OC)C=C2
- Reduced flavin (MNXM728242; seedM:cpd21035), C12H11N4O2*, charge 0, SMILES [*]N1C2=CC(C)=C(C)C=C2NC2C(=O)NC(=O)N=C21
- O2 (MNXM735438; chebi:15379), O2, charge 0, SMILES O=O
- Flavin (MNXM729101; seedM:cpd11630), C12H9N4O2*, charge 0, SMILES [*]N1C2=CC(C)=C(C)C=C2N=C2C(=O)NC(=O)N=C21
- H2O (WATER; mnx:WATER), H2O, charge 0, SMILES [H]O[H]
EC numbers: 1.14.14.55 (quinine 3-monooxygenase)

The same reaction in each source database:
- ModelSEED rxn42576: O2 + Quinine + Reduced flavin = H2O + Flavin
